EC 4.1.3.1: isocitrate lyase (BRENDA) (part 5 of 6)
Reaction: isocitrate = succinate + glyoxylate

Moynihan, M.M.; Murkin, A.S. Cysteine is the general base that serves in catalysis by isocitrate lyase and in mechanism-based inhibition by 3-nitropropionate (2014), Biochemistry, 53, 178-187.
Organisms: Mycobacterium tuberculosis, Mycobacterium tuberculosis H37R
Reaction and mechanism: isocitrate = succinate + glyoxylate (common mechanism for catalysis with succinate: (1) an unfavorable prebinding isomerization of the active site Cys191-His193 pair to the thiolate-imidazolium form, a process that is favored in D2O, and (2) the transfer of a proton from succinate or 3-NP to Cys191) [Mycobacterium tuberculosis]
Natural substrates and products: isocitrate <=> succinate + glyoxylate [Mycobacterium tuberculosis, Mycobacterium tuberculosis H37R]
Substrates and products: succinate + glyoxylate <=> isocitrate [Mycobacterium tuberculosis, Mycobacterium tuberculosis H37R]
Metals and ions: Mg2+ (required) [Mycobacterium tuberculosis]
Inhibitors (-): 3-nitropropionate (a succinate analogue. Inhibition by 3-nitropropionate proceeds through an unusual double slow-onset process featuring formation of a complex with a Ki of 0.0033 mM during the first minute, followed by formation of a final complex with a Ki* of 44 nM over the course of several min to hours) [Mycobacterium tuberculosis]; glyoxylate [Mycobacterium tuberculosis]; Itaconate (a succinate analogue lacking an acidic alpha-proton, the inhhibitor does not display slow-binding behavior) [Mycobacterium tuberculosis]
Ki: solvent isotope effects in inhibition by itaconate and 3-nitropropionate, overview [Mycobacterium tuberculosis]; 4.3 mM for glyoxylate (recombinant detagged enzyme, pH 7.0, 37°C) [Mycobacterium tuberculosis]
KM: stopped-flow spectroscopy and steady-state kinetics, solvent kinetic isotope effects, overview. Whereas the D2OV is consistent with partially rate-limiting proton transfer during formation of the hydroxyl group of isocitrate, the large inverse D2O(V/Ksuccinate) indicates that substantially different kinetic parameters exist when the enzyme is saturated with succinate [Mycobacterium tuberculosis]; 0.045 mM for isocitrate (recombinant detagged enzyme, pH 7.0, 37°C) [Mycobacterium tuberculosis]; 0.14 mM for glyoxylate (recombinant detagged enzyme, pH 7.0, 37°C) [Mycobacterium tuberculosis]; 0.412 mM for succinate (recombinant detagged enzyme, pH 7.0, 37°C) [Mycobacterium tuberculosis]
kcat: 8.5 s-1 for succinate (recombinant detagged enzyme, pH 7.0, 37°C) [Mycobacterium tuberculosis]; 12.2 s-1 for isocitrate (recombinant detagged enzyme, pH 7.0, 37°C) [Mycobacterium tuberculosis]
Function: physiological function (the enzyme catalyzes the first committed step in the glyoxylate cycle, it is essential in Mycobacterium tuberculosis for cell survival during chronic infection) [Mycobacterium tuberculosis]
pH optimum: 7 (assay at) [Mycobacterium tuberculosis]
Temperature optimum: 37 °C (assay at) [Mycobacterium tuberculosis]
Cloning: expression of the enzyme with a thrombin-cleavable N-terminal His6 tag in Escherichia coli strain BL21(DE3) [Mycobacterium tuberculosis]
Purification: recombinant N-terminally His6-tagged enzyme from Escherichia coli strain BL21(DE3) by nicke affinity chromatography, cleavage of the His-tag by thrombin, and dialysis [Mycobacterium tuberculosis]
Names used: ICL [Mycobacterium tuberculosis]

Ahn, C.H.; Won, T.H.; Kim, H.; Shin, J.; Oh, K.B. Inhibition of Candida albicans isocitrate lyase activity by cadiolides and synoilides from the ascidian Synoicum sp. (2013), Bioorg. Med. Chem. Lett., 23, 4099-4101.
Organisms: Candida albicans
Protein: ICL1 (Q9P8Q7)
Inhibitors (-): (5Z)-4-(3,5-dibromo-4-hydroxyphenyl)-3-[(S)-(3,5-dibromo-4-methoxyphenyl)(hydroxy)methyl]-5-(4-methoxybenzylidene)furan-2(5H)-one (i.e. cadiolide H, purified from the ascidian Synoicum sp.); (5Z)-4-(3-bromo-4-hydroxyphenyl)-3-(3,5-dibromo-4-hydroxybenzoyl)-5-(3,5-dibromo-4-hydroxybenzylidene)furan-2(5H)-one (i.e. cadiolide E, purified from the ascidian Synoicum sp.); (5Z)-5-(3-bromo-4-hydroxybenzylidene)-4-(3-bromo-4-hydroxyphenyl)-3-[(S)-(3,5-dibromo-4-methoxyphenyl)(hydroxy)methyl]furan-2(5H)-one (i.e. cadiolide G, purified from the ascidian Synoicum sp.); 3-nitropropionate; dimethyl (2Z)-2-(3,5-dibromo-4-hydroxybenzoyl)-3-(3,5-dibromo-4-hydroxyphenyl)but-2-enedioate (i.e. synoilide A, purified from the ascidian Synoicum sp.); dimethyl (2Z)-2-(3-bromo-4-hydroxyphenyl)-3-(3,5-dibromo-4-hydroxybenzoyl)but-2-enedioate (i.e. synoilide B, purified from the ascidian Synoicum sp.); methyl 2-[bis(3,5-dibromo-4-hydroxyphenyl)methylidene]-4-(3,5-dibromo-4-hydroxyphenyl)-5-oxo-2,5-dihydrofuran-3-carboxylate (i.e. cadiolide I, purified from the ascidian Synoicum sp.); cadiolide and synoilide ICL inhibitors (5Z)-4-(3-bromo-4-hydroxyphenyl)-3-(3,5-dibromo-4-hydroxybenzoyl)-5-(3,5-dibromo-4-hydroxybenzylidene)furan-2(5H)-one, (5Z)-5-(3-bromo-4-hydroxybenzylidene)-4-(3-bromo-4-hydroxyphenyl)-3-[(S)-(3,5-dibromo-4-methoxyphenyl)(hydroxy)methyl]furan-2(5H)-one, (5Z)-4-(3,5-dibromo-4-hydroxyphenyl)-3-[(S)-(3,5-dibromo-4-methoxyphenyl)(hydroxy)methyl]-5-(4-methoxybenzylidene)furan-2(5H)-one, methyl 2-[bis(3,5-dibromo-4-hydroxyphenyl)methylidene]-4-(3,5-dibromo-4-hydroxyphenyl)-5-oxo-2,5-dihydrofuran-3-carboxylate, dimethyl (2Z)-2-(3,5-dibromo-4-hydroxybenzoyl)-3-(3,5-dibromo-4-hydroxyphenyl)but-2-enedioate and dimethyl (2Z)-2-(3-bromo-4-hydroxyphenyl)-3-(3,5-dibromo-4-hydroxybenzoyl)but-2-enedioate have no inhibitory effects on Candida albicans strain SC5314 grown in glucose, but are inhibitory to strain SC5314 grown in acetate
IC50: 0.00166 mM for 3-nitropropionate (pH and temperature not specified in the publication); 0.00762 mM for (5Z)-4-(3-bromo-4-hydroxyphenyl)-3-(3,5-dibromo-4-hydroxybenzoyl)-5-(3,5-dibromo-4-hydroxybenzylidene)furan-2(5H)-one (pH and temperature not specified in the publication); 0.01036 mM for methyl 2-[bis(3,5-dibromo-4-hydroxyphenyl)methylidene]-4-(3,5-dibromo-4-hydroxyphenyl)-5-oxo-2,5-dihydrofuran-3-carboxylate (pH and temperature not specified in the publication); 0.01716 mM for (5Z)-4-(3,5-dibromo-4-hydroxyphenyl)-3-[(S)-(3,5-dibromo-4-methoxyphenyl)(hydroxy)methyl]-5-(4-methoxybenzylidene)furan-2(5H)-one (pH and temperature not specified in the publication); 0.0488 mM for (5Z)-5-(3-bromo-4-hydroxybenzylidene)-4-(3-bromo-4-hydroxyphenyl)-3-[(S)-(3,5-dibromo-4-methoxyphenyl)(hydroxy)methyl]furan-2(5H)-one (pH and temperature not specified in the publication); 0.07517 mM for dimethyl (2Z)-2-(3,5-dibromo-4-hydroxybenzoyl)-3-(3,5-dibromo-4-hydroxyphenyl)but-2-enedioate (pH and temperature not specified in the publication); 0.1216 mM for dimethyl (2Z)-2-(3-bromo-4-hydroxyphenyl)-3-(3,5-dibromo-4-hydroxybenzoyl)but-2-enedioate (pH and temperature not specified in the publication)
Source tissue: culture condition:acetate-grown cell; culture condition:glucose-grown cell
Names used: ICL

Tanaka, Y.; Hayashi, T.; Yamaoka, N.; Takada, Y. Cloning and expression of the isocitrate lyase gene from a nitrogen-fixing bacterium, Azotobacter vinelandii, and functional analysis of the enzyme by site-directed mutagenesis (2012), Biosci. Biotechnol. Biochem., 76, 78-83.
Organisms: Azotobacter vinelandii, Azotobacter vinelandii IAM1078
Protein: icl (A8C781) (gene icl) [Azotobacter vinelandii, Azotobacter vinelandii IAM1078]
Natural substrates and products: isocitrate -> succinate + glyoxylate [Azotobacter vinelandii, Azotobacter vinelandii IAM1078]
Function: evolution (the enzyme belongs to the isocitrate lyase ICL subfamily 3, one of two eubacterial groups, it has a substitution of M504I compared to the cold-adapted ICLs, rendering is less thermostable, phylogenetic analysis, overview) [Azotobacter vinelandii]
Expression: up-regulated (enzyme expression is induced by acetate) [Azotobacter vinelandii]
Source tissue: culture condition:acetate-grown cell (cell growth is similar in glucose- or sodium acetate-medium, but the enzyme activity is 43fold higher in acetate-grown cells) [Azotobacter vinelandii]
pH optimum: 7.8 (assay at) [Azotobacter vinelandii]
Temperature optimum: 30 °C (assay at) [Azotobacter vinelandii]
Thermal stability: the amino acid residue at position 504 is involved in thermostability of the ICL enzymes [Azotobacter vinelandii]
Cloning: gene icl, expression of N-terminally His6-tagged enzyme in Escherichia coli strains XL-1 Blue, KM22 (a DELTArecBCD mutant), and ACA421, the latter is defective in isocitrate lyase [Azotobacter vinelandii]
Purification: recombinant N-terminally His6-tagged enzyme from Escherichia coli by nickel affinity chromatography [Azotobacter vinelandii]
Names used: ICL [Azotobacter vinelandii]

Kratky, M.; Vinsova, J. Advances in mycobacterial isocitrate lyase targeting and inhibitors (2012), Curr. Med. Chem., 19, 6126-6137.
Organisms: Mycobacterium tuberculosis
Inhibitors (-): 1-cyclopropyl-7-[3,5-dimethyl-4-(3-nitropropanoyl)piperazin-1-yl]-6-fluoro-8-methoxy-4-oxo-1,4-dihydroquinoline-3-carboxylic acid (a fluoroquinolone derivative and structural analogue of succinate)
IC50: 0.0001 mM for 1-cyclopropyl-7-[3,5-dimethyl-4-(3-nitropropanoyl)piperazin-1-yl]-6-fluoro-8-methoxy-4-oxo-1,4-dihydroquinoline-3-carboxylic acid (pH and temperature not specified in the publication)
Function: physiological function (isocitrate lyase plays a key role for survival of Mycobacterium tuberculosis in the latent form during a chronic stage of infection. The enzyme is important during steady stage growth when it converts isocitrate to succinate and glyoxylate)
Application: drug development (the enzyme is a target for anti-mycobacterial drug development)

Kozic, J.; Novotna, E.; Volkova, M.; Stolarikova, J.; Trejtnar, F.; Wsol, V.; Vinsova, J. Synthesis and in vitro antimycobacterial and isocitrate lyase inhibition properties of novel 2-methoxy-2-hydroxybenzanilides, their thioxo analogues and benzoxazoles (2012), Eur. J. Med. Chem., 56, 108-119.
Organisms: Mycobacterium avium, Mycobacterium avium My 330/88, Mycobacterium kansasii, Mycobacterium kansasii 6509/96, Mycobacterium kansasii My 235/80, Mycobacterium tuberculosis, Mycobacterium tuberculosis My 331/88
Natural substrates and products: isocitrate -> succinate + glyoxylate [Mycobacterium avium, Mycobacterium tuberculosis, Mycobacterium kansasii, Mycobacterium kansasii My 235/80, Mycobacterium avium My 330/88, Mycobacterium kansasii 6509/96, Mycobacterium tuberculosis My 331/88]
Inhibitors (-): 2-(4-chloro-2-methoxybenzamido)-5-(trifluoromethyl)phenyl 4-chloro-2-methoxybenzoate [Mycobacterium avium, Mycobacterium kansasii, Mycobacterium tuberculosis]; 2-(4-chloro-2-methoxyphenyl)-6-(trifluoromethyl)benzo[d]oxazole [Mycobacterium avium, Mycobacterium kansasii, Mycobacterium tuberculosis]; 2-(5-chloro-2-methoxybenzamido)-5-(trifluoromethyl)phenyl 5-chloro-2-methoxybenzoate [Mycobacterium avium, Mycobacterium kansasii, Mycobacterium tuberculosis]; 2-(5-chloro-2-methoxyphenyl)-6-(trifluoromethyl)benzo[d]oxazole [Mycobacterium avium, Mycobacterium kansasii, Mycobacterium tuberculosis]; 4,5-dichloro-2-(5-chloro-2-methoxybenzamido)phenyl 5-chloro-2-methoxybenzoate [Mycobacterium avium, Mycobacterium kansasii, Mycobacterium tuberculosis]; 4-chloro-N-(2-hydroxy-4-(trifluoromethyl)phenyl)-2-methoxybenzamide [Mycobacterium avium, Mycobacterium kansasii, Mycobacterium tuberculosis]; 4-chloro-N-(2-hydroxy-4-(trifluoromethyl)phenyl)-2-methoxybenzothioamide [Mycobacterium avium, Mycobacterium kansasii, Mycobacterium tuberculosis]; 4-chloro-N-(2-hydroxy-5-(trifluoromethyl)phenyl)-2-methoxybenzamide [Mycobacterium avium, Mycobacterium kansasii, Mycobacterium tuberculosis]; 4-chloro-N-(2-hydroxy-5-(trifluoromethyl)phenyl)-2-methoxybenzothioamide [Mycobacterium avium, Mycobacterium kansasii, Mycobacterium tuberculosis]; 4-chloro-N-(4,5-dichloro-2-hydroxyphenyl)-2-methoxybenzamide [Mycobacterium avium, Mycobacterium kansasii, Mycobacterium tuberculosis]; 4-chloro-N-(4,5-dichloro-2-hydroxyphenyl)-2-methoxybenzothioamide [Mycobacterium avium, Mycobacterium kansasii, Mycobacterium tuberculosis]; 4-chloro-N-(4-chloro-2-hydroxyphenyl)-2-methoxybenzamide [Mycobacterium avium, Mycobacterium kansasii, Mycobacterium tuberculosis]; 4-chloro-N-(4-chloro-2-hydroxyphenyl)-2-methoxybenzothioamide [Mycobacterium avium, Mycobacterium kansasii, Mycobacterium tuberculosis]; 4-chloro-N-(5-chloro-2-hydroxyphenyl)-2-methoxybenzamide [Mycobacterium avium, Mycobacterium kansasii, Mycobacterium tuberculosis]; 4-chloro-N-(5-chloro-2-hydroxyphenyl)-2-methoxybenzothioamide [Mycobacterium avium, Mycobacterium kansasii, Mycobacterium tuberculosis]; 5,6-dichloro-2-(4-chloro-2-methoxyphenyl)benzo[d]oxazole [Mycobacterium avium, Mycobacterium kansasii, Mycobacterium tuberculosis]; 5,6-dichloro-2-(5-chloro-2-methoxyphenyl)benzo[d]oxazole [Mycobacterium avium, Mycobacterium kansasii, Mycobacterium tuberculosis]; 5-bromo-2-(4-chloro-2-methoxyphenyl)benzo[d]oxazole [Mycobacterium avium, Mycobacterium kansasii, Mycobacterium tuberculosis]; 5-bromo-2-(5-chloro-2-methoxyphenyl)benzo[d]oxazole [Mycobacterium avium, Mycobacterium kansasii, Mycobacterium tuberculosis]; 5-chloro-2-(4-chloro-2-methoxybenzamido)phenyl 4-chloro-2-methoxybenzoate [Mycobacterium avium, Mycobacterium kansasii, Mycobacterium tuberculosis]; 5-chloro-2-(5-chloro-2-methoxyphenyl)benzo[d]oxazole [Mycobacterium avium, Mycobacterium kansasii, Mycobacterium tuberculosis]; 5-chloro-N-(2-hydroxy-4-(trifluoromethyl)phenyl)-2-methoxybenzamide [Mycobacterium avium, Mycobacterium kansasii, Mycobacterium tuberculosis]; 5-chloro-N-(2-hydroxy-4-(trifluoromethyl)phenyl)-2-methoxybenzothioamide [Mycobacterium avium, Mycobacterium kansasii, Mycobacterium tuberculosis]; 5-chloro-N-(2-hydroxy-5-(trifluoromethyl)phenyl)-2-methoxybenzamide [Mycobacterium avium, Mycobacterium kansasii, Mycobacterium tuberculosis]; 5-chloro-N-(2-hydroxy-5-(trifluoromethyl)phenyl)-2-methoxybenzothioamide [Mycobacterium avium, Mycobacterium kansasii, Mycobacterium tuberculosis]; 5-chloro-N-(4,5-dichloro-2-hydroxyphenyl)-2-methoxybenzamide [Mycobacterium avium, Mycobacterium kansasii, Mycobacterium tuberculosis]; 5-chloro-N-(4,5-dichloro-2-hydroxyphenyl)-2-methoxybenzothioamide [Mycobacterium avium, Mycobacterium kansasii, Mycobacterium tuberculosis]; 5-chloro-N-(4-chloro-2-hydroxyphenyl)-2-methoxybenzamide [Mycobacterium avium, Mycobacterium kansasii, Mycobacterium tuberculosis]; 5-chloro-N-(4-chloro-2-hydroxyphenyl)-2-methoxybenzothioamide [Mycobacterium avium, Mycobacterium kansasii, Mycobacterium tuberculosis]
Inhibitors (-): 5-chloro-N-(5-chloro-2-hydroxyphenyl)-2-methoxybenzamide [Mycobacterium avium, Mycobacterium kansasii, Mycobacterium tuberculosis]; 5-chloro-N-(5-chloro-2-hydroxyphenyl)-2-methoxybenzothioamide [Mycobacterium avium, Mycobacterium kansasii, Mycobacterium tuberculosis]; 6-bromo-2-(4-chloro-2-methoxyphenyl)benzo[d]oxazole [Mycobacterium avium, Mycobacterium kansasii, Mycobacterium tuberculosis]; 6-bromo-2-(5-chloro-2-methoxyphenyl)benzo[d]oxazole [Mycobacterium avium, Mycobacterium kansasii, Mycobacterium tuberculosis]; 6-chloro-2-(4-chloro-2-methoxyphenyl)benzo[d]oxazole [Mycobacterium avium, Mycobacterium kansasii, Mycobacterium tuberculosis]; design, synthesis, and in vitro antimycobacterial activities against human hepatic cells of a series of 2-methoxy-2'-hydroxybenzanilide derivatives and their thioxo analogues, overview [Mycobacterium avium, Mycobacterium kansasii]; design, synthesis, inhibitory potencies against the enzyme, and in vitro antimycobacterial activities against human hepatic cells of a series of 2-methoxy-2'-hydroxybenzanilide derivatives and their thioxo analogues, overview [Mycobacterium tuberculosis]; N-(4-bromo-2-hydroxyphenyl)-4-chloro-2-methoxybenzamide [Mycobacterium avium, Mycobacterium kansasii, Mycobacterium tuberculosis]; N-(4-bromo-2-hydroxyphenyl)-4-chloro-2-methoxybenzothioamide [Mycobacterium avium, Mycobacterium kansasii, Mycobacterium tuberculosis]; N-(4-bromo-2-hydroxyphenyl)-5-chloro-2-methoxybenzamide [Mycobacterium avium, Mycobacterium kansasii, Mycobacterium tuberculosis]; N-(4-bromo-2-hydroxyphenyl)-5-chloro-2-methoxybenzothioamide [Mycobacterium avium, Mycobacterium kansasii, Mycobacterium tuberculosis]; N-(5-bromo-2-hydroxyphenyl)-4-chloro-2-methoxybenzamide [Mycobacterium avium, Mycobacterium kansasii, Mycobacterium tuberculosis]; N-(5-bromo-2-hydroxyphenyl)-4-chloro-2-methoxybenzothioamide [Mycobacterium avium, Mycobacterium kansasii, Mycobacterium tuberculosis]; N-(5-bromo-2-hydroxyphenyl)-5-chloro-2-methoxybenzamide [Mycobacterium avium, Mycobacterium kansasii, Mycobacterium tuberculosis]; N-(5-bromo-2-hydroxyphenyl)-5-chloro-2-methoxybenzothioamide [Mycobacterium avium, Mycobacterium kansasii, Mycobacterium tuberculosis]
IC50: 0.00298 mM for 5-chloro-N-(4,5-dichloro-2-hydroxyphenyl)-2-methoxybenzamide (pH 7.0, 37°C) [Mycobacterium tuberculosis]; 0.00314 mM for 4-chloro-N-(2-hydroxy-4-(trifluoromethyl)phenyl)-2-methoxybenzothioamide (pH 7.0, 37°C) [Mycobacterium tuberculosis]; 0.00316 mM for 4-chloro-N-(4,5-dichloro-2-hydroxyphenyl)-2-methoxybenzothioamide (pH 7.0, 37°C) [Mycobacterium tuberculosis]; 0.00369 mM for 5-chloro-N-(2-hydroxy-4-(trifluoromethyl)phenyl)-2-methoxybenzothioamide (pH 7.0, 37°C) [Mycobacterium tuberculosis]; 0.00372 mM for 5-chloro-N-(4,5-dichloro-2-hydroxyphenyl)-2-methoxybenzothioamide (pH 7.0, 37°C) [Mycobacterium tuberculosis]; 0.00388 mM for N-(4-bromo-2-hydroxyphenyl)-4-chloro-2-methoxybenzothioamide (pH 7.0, 37°C) [Mycobacterium tuberculosis]; 0.0039 mM for 4-chloro-N-(2-hydroxy-4-(trifluoromethyl)phenyl)-2-methoxybenzamide (pH 7.0, 37°C) [Mycobacterium tuberculosis]; 0.00409 mM for N-(5-bromo-2-hydroxyphenyl)-5-chloro-2-methoxybenzamide (pH 7.0, 37°C) [Mycobacterium tuberculosis]; 0.00445 mM for 5-chloro-N-(4-chloro-2-hydroxyphenyl)-2-methoxybenzothioamide (pH 7.0, 37°C) [Mycobacterium tuberculosis]; 0.00491 mM for 5-chloro-N-(2-hydroxy-4-(trifluoromethyl)phenyl)-2-methoxybenzamide (pH 7.0, 37°C) [Mycobacterium tuberculosis]; 0.00511 mM for 4-chloro-N-(4-chloro-2-hydroxyphenyl)-2-methoxybenzothioamide (pH 7.0, 37°C) [Mycobacterium tuberculosis]; 0.00563 mM for N-(5-bromo-2-hydroxyphenyl)-4-chloro-2-methoxybenzamide (pH 7.0, 37°C) [Mycobacterium tuberculosis]; 0.00574 mM for 4-chloro-N-(2-hydroxy-5-(trifluoromethyl)phenyl)-2-methoxybenzothioamide (pH 7.0, 37°C) [Mycobacterium tuberculosis]; 0.00586 mM for 5-chloro-N-(2-hydroxy-5-(trifluoromethyl)phenyl)-2-methoxybenzothioamide (pH 7.0, 37°C) [Mycobacterium tuberculosis]; 0.00653 mM for N-(5-bromo-2-hydroxyphenyl)-4-chloro-2-methoxybenzothioamide (pH 7.0, 37°C) [Mycobacterium tuberculosis]; 0.00734 mM for 4-chloro-N-(4-chloro-2-hydroxyphenyl)-2-methoxybenzamide (pH 7.0, 37°C) [Mycobacterium tuberculosis]; 0.0076 mM for N-(4-bromo-2-hydroxyphenyl)-5-chloro-2-methoxybenzothioamide (pH 7.0, 37°C) [Mycobacterium tuberculosis]; 0.00798 mM for N-(4-bromo-2-hydroxyphenyl)-5-chloro-2-methoxybenzamide (pH 7.0, 37°C) [Mycobacterium tuberculosis]; 0.00849 mM for 4-chloro-N-(5-chloro-2-hydroxyphenyl)-2-methoxybenzothioamide (pH 7.0, 37°C) [Mycobacterium tuberculosis]; 0.0086 mM for 5-chloro-N-(5-chloro-2-hydroxyphenyl)-2-methoxybenzothioamide (pH 7.0, 37°C) [Mycobacterium tuberculosis]; 0.00874 mM for N-(5-bromo-2-hydroxyphenyl)-5-chloro-2-methoxybenzothioamide (pH 7.0, 37°C) [Mycobacterium tuberculosis]; 0.01152 mM for 4-chloro-N-(4,5-dichloro-2-hydroxyphenyl)-2-methoxybenzamide (pH 7.0, 37°C) [Mycobacterium tuberculosis]; 0.01543 mM for 5-chloro-N-(2-hydroxy-5-(trifluoromethyl)phenyl)-2-methoxybenzamide (pH 7.0, 37°C) [Mycobacterium tuberculosis]; 0.02537 mM for 4-chloro-N-(2-hydroxy-5-(trifluoromethyl)phenyl)-2-methoxybenzamide (pH 7.0, 37°C) [Mycobacterium tuberculosis]; 0.04662 mM for N-(4-bromo-2-hydroxyphenyl)-4-chloro-2-methoxybenzamide (pH 7.0, 37°C) [Mycobacterium tuberculosis]; 0.0513 mM for 5-chloro-N-(4-chloro-2-hydroxyphenyl)-2-methoxybenzamide (pH 7.0, 37°C) [Mycobacterium tuberculosis]; 0.08702 mM for 4-chloro-N-(5-chloro-2-hydroxyphenyl)-2-methoxybenzamide (pH 7.0, 37°C) [Mycobacterium tuberculosis]
pH optimum: 7 (assay at) [Mycobacterium avium, Mycobacterium tuberculosis, Mycobacterium kansasii]
Temperature optimum: 37 °C (assay at) [Mycobacterium avium, Mycobacterium tuberculosis, Mycobacterium kansasii]
Names used: ICL [Mycobacterium avium, Mycobacterium tuberculosis, Mycobacterium kansasii]

Serrano, J.A.; Camacho, M.; Bonete, M.J. Operation of glyoxylate cycle in halophilic archaea: presence of malate synthase and isocitrate lyase in Haloferax volcanii (1998), FEBS Lett., 434, 13-16.
Organisms: Haloferax volcanii, Haloferax volcanii DSM 3757
Natural substrates and products: isocitrate -> succinate + glyoxylate (key enzyme of the glyoxylate cycle) [Haloferax volcanii, Haloferax volcanii DSM 3757]
Substrates and products: D-isocitrate -> succinate + glyoxylate [Haloferax volcanii, Haloferax volcanii DSM 3757]
Activators (+): dithiothreitol [Haloferax volcanii]
Inhibitors (-): reversible loss of activity in isocitrate lyase from Haloferax volcanii when the enzyme is out of extract without a thiol, such as dithiothreitol [Haloferax volcanii]
KM: 1.16 mM for D-isocitrate (pH 7.0, 40°C) [Haloferax volcanii]
Function: physiological function (key enzyme of the glyoxylate cycle) [Haloferax volcanii]
Source tissue: culture condition:acetate-grown cell (no activity can be detected when lactate is the carbon source, but high activity is measured when acetate is) [Haloferax volcanii]
Subunits: trimer (3 * 47000, SDS-PAGE) [Haloferax volcanii]
Molecular weight: 47000 Da (3 * 47000, SDS-PAGE) [Haloferax volcanii]; 140000 Da (gel filtration) [Haloferax volcanii]
pH optimum: 7 [Haloferax volcanii]
pH range: 6.5-7.5 (pH 6.5: about 70% of maximal activity, pH 7.5: about 55% of maximal activity) [Haloferax volcanii]
Temperature optimum: 40 °C (assay at) [Haloferax volcanii]; 55 °C [Haloferax volcanii]
Temperature range: 40-60 °C (40°C: 50% of maximal activity, 60°C: about 40% of maximal activity) [Haloferax volcanii]

Chung, J.C.; Rzhepishevska, O.; Ramstedt, M.; Welch, M. Type III secretion system expression in oxygen-limited Pseudomonas aeruginosa cultures is stimulated by isocitrate lyase activity (2013), Open biology, 3, 120131.
Organisms: Pseudomonas aeruginosa
Protein: gene aceA
Natural substrates and products: isocitrate -> succinate + glyoxylate
Inhibitors (-): 3-nitropropionic acid; Itaconic acid
Function: malfunction (an aceA mutant displays enhanced biofilm formation during anaerobic growth. Expression of PcrV, of PopN (a regulator of the T3SS translocation process), ExoS (a T3 effector protein), and ExsD (a T3S regulator) is greatly reduced in the aceA mutant. Expression of aceA from a plasmid in trans can restore PcrV expression and ICL activity in the aceA mutant); metabolism (the enzyme is important in the glyoxylate shunt pathway, which is strongly induced in Pseudomonas aeruginosa during anaerobic growth and during growth on C2-sources, such as acetate or fatty acids, as the sole carbon source, overview); physiological function (the enzyme regulates the type III secretion system, T3SS, overview. Expression of the T3SS in oxygen-limited growth conditions is strongly dependent on the glyoxylate shunt enzyme, isocitrate lyase, which probably affects the RetS/LadS signalling pathways. ICL-dependent regulation of the T3SS does not alter the expression level of the master transcriptional regulator, ExsA, but affects expression of the T3 structural proteins, effectors and regulators, ExsC, ExsD and ExsE)
Source tissue: high enzyme expression in cystic fibrosis samples
Names used: AceA; ICL

Eoh, H.; Rhee, K.Y. Methylcitrate cycle defines the bactericidal essentiality of isocitrate lyase for survival of Mycobacterium tuberculosis on fatty acids (2014), Proc. Natl. Acad. Sci. USA, 111, 4976-4981.
Organisms: Mycobacterium tuberculosis
Natural substrates and products: isocitrate -> succinate + glyoxylate; Mycobacterium tuberculosis isocitrate lyases are catalytically bifunctional isocitrate and methylisocitrate lyases, EC 4.1.3.1 and EC 4.1.3.30, required for growth on even and odd chain fatty acids
Inhibitors (-): Itaconic acid (itaconic acid specifically inhibits growth of wild-type cells on acetate and propionate, but not dextrose, in an ICL-dependent manner, and elicited metabolomic changes similar to those observed with ICL-deficient cells. Enzyme ICL inhibition by itaconic acid results in a specific decrease in intrabacterial pH from pH 7.3 to pH 6.4 in propionate-grown cells, not in acetate-grown cells)
Function: malfunction (enzyme-deficient cells undergo a progressive depletion of TCA cycle intermediates and accumulation of propionyl-CoA when metabolizing fatty acid substrates, phenotype, overview. Enzyme-deficient cells are unable to metabolize both even- and odd-chain fatty acids because of the dead-end depletion of TCA cycle intermediates by a constitutively active, but broken, methylcitrate cycle. Addition of cobalamin is sufficient to selectively protect ICL-deficient cells from the bactericidal effects of acetate and propionate, and this attenuation is accompanied by a dose-dependent restoration of TCA cycle activity and propionyl-CoA levels); physiological function (Mycobacterium tuberculosis isocitrate lyases are catalytically bifunctional isocitrate and methylisocitrate lyases required for growth on even and odd chain fatty acids)
Names used: ICL

Campos-Garcia, J.; Diaz-Perez, C.; Diaz-Perez, A.L. Residues Asn214, Gln211, Glu219 and Gln221 contained in the subfamily 3 catalytic signature of the isocitrate lyase from Pseudomonas aeruginosa are involved in its catalytic and thermal properties (2013), World J. Microbiol. Biotechnol., 29, 991-999.
Organisms: Pseudomonas aeruginosa
Protein: PA2634 (Q9I0K4) (gene aceA)
Natural substrates and products: isocitrate -> succinate + glyoxylate
KM: Michaelis-Menten kinetics of wild-type and mutant enzyme's overview; 0.25 mM for isocitrate (recombinant His-tagged mutant N214D, pH 7.8, 30°C); 0.29 mM for isocitrate (recombinant His-tagged mutant Q211H, pH 7.8, 30°C); 0.44 mM for isocitrate (recombinant His-tagged wild-type enzyme, pH 7.8, 30°C); 0.47 mM for isocitrate (recombinant His-tagged mutant Q221K, pH 7.8, 30°C); 0.94 mM for isocitrate (recombinant His-tagged mutant E219A, pH 7.8, 30°C)
kcat: 0.56 s-1 for isocitrate (recombinant His-tagged mutant N214D, pH 7.8, 30°C); 3.25 s-1 for isocitrate (recombinant His-tagged mutant Q221K, pH 7.8, 30°C); 3.46 s-1 for isocitrate (recombinant His-tagged mutant Q211H, pH 7.8, 30°C); 4.63 s-1 for isocitrate (recombinant His-tagged mutant E219A, pH 7.8, 30°C); 9.81 s-1 for isocitrate (recombinant His-tagged wild-type enzyme, pH 7.8, 30°C)
kcat/KM: 2.8 mM-1 s-1 for isocitrate (recombinant His-tagged mutant N214D, pH 7.8, 30°C); 4.9 mM-1 s-1 for isocitrate (recombinant His-tagged mutant E219A, pH 7.8, 30°C); 6.9 mM-1 s-1 for isocitrate (recombinant His-tagged mutant Q221K, pH 7.8, 30°C); 11.9 mM-1 s-1 for isocitrate (recombinant His-tagged mutant Q211H, pH 7.8, 30°C); 22.3 mM-1 s-1 for isocitrate (recombinant His-tagged wild-type enzyme, pH 7.8, 30°C)
Function: evolution (the ICL family includes five subfamilies, and the 2-methylisocitrate lyase (MICL) family. The ICL from Pseudomonas aeruginosa (ICL-Pa) is identified in a different ICL node (subfamily 3) than other Pseudomonas ICL enzymes, phylogenetic analysis); conserved residues in the subfamily 3 signature of ICL-Pa play important roles in catalysis and thermostability and are likely associated with the catalytic loop structural conformation. Three-dimensional structural homology modeling of ICL-Pa wild-type and mutants, structure comparisons, active site modeling, overview. Residue N214 plays an essential role in ICL-Pa catalytic activity; physiological function (isocitrate lyase plays an important role in the ability of Pseudomonas aeruginosa to grow on fatty acids, acetate, acyclic terpenes, and amino acids)
Variants: E219A (site-directed mutagenesis of the highly conserved residue in the ICL subfamily 3 catalytic pattern, the mutant enzyme shows reduced activity compared to the wild-type enzyme); N214D (site-directed mutagenesis of the highly conserved residue in the ICL subfamily 3 catalytic pattern, the mutant enzyme shows 10fold reduced activity compared to the wild-type enzyme); Q211H (site-directed mutagenesis of the highly conserved residue in the ICL subfamily 3 catalytic pattern, the mutant enzyme shows reduced activity and elevated temperature optimum compared to the wild-type enzyme); Q221K (site-directed mutagenesis of the highly conserved residue in the ICL subfamily 3 catalytic pattern, the mutant enzyme shows reduced activity and elevated temperature optimum compared to the wild-type enzyme)
pH optimum: 7.6
Temperature optimum: 30 °C (wild-type enzyme and mutant E219A); 36 °C (mutant Q221K); 39 °C (mutant Q211H)
Thermal stability: 45 °C (purified enzyme, half-life of the wild-type enzyme is 40 min, half-lives of mutants E219A, Q211H, and Q221K are 25 min, 12 min, and 15 min)
Cloning: gene aceA, phylogenetic analysis, expression of His-tagged wild-type and mutant enzymes in Escherichia coli strain BL21(DE3)
Purification: ecombinant His-tagged wild-type and mutant enzymes from Escherichia coli strain BL21(DE3) by nickel affinity chromatography

Ramirez-Trujillo, J.; Dunn, M.; Suarez-Rodriguez, R.; Hernandez-Lucas, I. The Sinorhizobium meliloti glyoxylate cycle enzyme isocitrate lyase (AceA) is required for the utilization of poly-beta-hydroxybutyrate during carbon starvation (2016), Ann. Microbiol., 66, 921-924 .
Organisms: Sinorhizobium meliloti
Natural substrates and products: isocitrate -> succinate + glyoxylate
Function: metabolism (the enzyme is required for the utilization of poly-beta-hydroxybutyrate for energy deriving during carbon starvation)
Names used: AceA

Shukla, H.; Kumar, V.; Singh, A.K.; Singh, N.; Kashif, M.; Siddiqi, M.I.; Yasoda Krishnan, M.; Sohail Akhtar, M. Insight into the structural flexibility and function of Mycobacterium tuberculosis isocitrate lyase (2015), Biochimie, 110, 73-80 .
Organisms: Mycobacterium tuberculosis, Mycobacterium tuberculosis H37Rv
Protein: icl (P9WKK7) [Mycobacterium tuberculosis, Mycobacterium tuberculosis H37Rv]
Natural substrates and products: isocitrate -> succinate + glyoxylate [Mycobacterium tuberculosis, Mycobacterium tuberculosis H37Rv]
Substrates and products: threo-DL-isocitrate -> succinate + glyoxylate [Mycobacterium tuberculosis, Mycobacterium tuberculosis H37Rv]
KM: 1.142 mM for threo-DL-Isocitrate (wild type enzyme, at pH 7.5 and 30°C) [Mycobacterium tuberculosis]; 1.423 mM for threo-DL-Isocitrate (mutant enzyme E423D, at pH 7.5 and 30°C) [Mycobacterium tuberculosis]; 1.861 mM for threo-DL-Isocitrate (mutant enzyme E424D, at pH 7.5 and 30°C) [Mycobacterium tuberculosis]; 2.031 mM for threo-DL-Isocitrate (mutant enzyme E423D/E424D, at pH 7.5 and 30°C) [Mycobacterium tuberculosis]
kcat: 7.53 s-1 for threo-DL-Isocitrate (mutant enzyme E423D/E424D, at pH 7.5 and 30°C) [Mycobacterium tuberculosis]; 8.34 s-1 for threo-DL-Isocitrate (mutant enzyme E423D, at pH 7.5 and 30°C) [Mycobacterium tuberculosis]; 8.46 s-1 for threo-DL-Isocitrate (mutant enzyme E424D, at pH 7.5 and 30°C) [Mycobacterium tuberculosis]; 9.78 s-1 for threo-DL-Isocitrate (wild type enzyme, at pH 7.5 and 30°C) [Mycobacterium tuberculosis]
Function: physiological function (isocitrate lyase is a key enzyme of the glyoxylate shunt crucial for the survival of Mycobacterium tuberculosis in macrophages during persistent infection) [Mycobacterium tuberculosis]
Variants: E423A (inactive) [Mycobacterium tuberculosis]; E423A/E424A (inactive) [Mycobacterium tuberculosis]; E423D (the mutant shows about 75% of wild type enzyme activity) [Mycobacterium tuberculosis]; E423D/E424D (the mutant shows about 60% of wild type enzyme activity) [Mycobacterium tuberculosis]; E423K (inactive) [Mycobacterium tuberculosis]; E423K/E424K (inactive) [Mycobacterium tuberculosis]; E423L (inactive) [Mycobacterium tuberculosis]; E424A (inactive) [Mycobacterium tuberculosis]; E424D (the mutant shows about 70% of wild type enzyme activity) [Mycobacterium tuberculosis]; E424K (inactive) [Mycobacterium tuberculosis]; E424L (inactive) [Mycobacterium tuberculosis]; H180A (the mutation leads to the destabilization and formation of inactive monomeric enzyme) [Mycobacterium tuberculosis]
Subunits: homotetramer (4 * 48000, SDS-PAGE) [Mycobacterium tuberculosis]
Molecular weight: 192000 Da (gel filtration) [Mycobacterium tuberculosis]
Cloning: expressed in Escherichia coli C41(DE3) cells [Mycobacterium tuberculosis]
Purification: Ni-NTA column chromatography [Mycobacterium tuberculosis]
Names used: ICL [Mycobacterium tuberculosis]